Curated chemical-gene interactions, Comparative Toxicogenomics Database
Organism: Oryctolagus cuniculus

Interactions in context:
- UGT1A7 protein results in increased glucuronidation of the compound (PMID 9264550)

Effects on cell and tissue processes:
- the compound results in decreased manganese ion transmembrane transport, in Reticulocytes, Cells, Cultured (PMID 8735697)
- the compound results in decreased manganese ion transmembrane transport, in Erythrocytes, Cells, Cultured (PMID 8735697)
- the compound results in increased negative regulation of voltage-gated potassium channel activity, in Coronary Vessels, Myocytes, Smooth Muscle (PMID 33010168)
- the compound results in increased vasoconstriction, in Coronary Vessels (PMID 33010168)

Compound: Imipramine (MeSH D007099)
